melR regulon
Bacillus subtilis 168, SubtiWiki

transcriptional regulator (LacI family)

Function: regulation of  melibiose utilization
Locus: BSU_30260

Repressed targets (5):
Operon melR-melE-melD-melC-melA
  - melR (BSU_30260), transcriptional regulator (LacI family)
  - melE (BSU_30270), ABC transporter (binding protein)
  - melD (BSU_30280), ABC transporter (permease)
  - melC (BSU_30290), sugar ABC transporter
  - melA (BSU_30300), alpha-galactosidase
